Rars2 (MGI:MGI:1923596)
GO-CAM causal activity model. Organism: Mus musculus.

Other statements:
- Rars2 (located in mitochondrion) [high throughput direct assay: PMID 18614015]